A biochemical reaction

Equation:
trans-Cinnamate + Oxygen + NADH + H+ <=> cis-3-(3-Carboxyethenyl)-3,5-cyclohexadiene-1,2-diol + NAD+

Compounds:
  NAD+ (C00003, C21H28N7O14P2)
  NADH (C00004, C21H29N7O14P2)
  Oxygen (C00007, O2)
  H+ (C00080, H)
  trans-Cinnamate (C00423, C9H8O2)
  cis-3-(3-Carboxyethenyl)-3,5-cyclohexadiene-1,2-diol (C12622, C9H10O4)

Substrate-product pairs:
  NAD+ / NADH (RC00001)
  trans-Cinnamate / cis-3-(3-Carboxyethenyl)-3,5-cyclohexadiene-1,2-diol (RC00098)

Pathways:
  Phenylalanine metabolism (map00360)
  Metabolic pathways (map01100)
  Microbial metabolism in diverse environments (map01120)
  Degradation of aromatic compounds (map01220)

Modules:
  Trans-cinnamate degradation, trans-cinnamate => acetyl-CoA (M00545)

This reaction is trans-cinnamate,NADH:oxygen oxidoreductase (2,3-hydroxylating).
KEGG reaction R06783

Enzymes:
  3-phenylpropanoate dioxygenase (EC 1.14.12.19)

Orthologs:
  3-phenylpropionate/trans-cinnamate dioxygenase ferredoxin reductase component (hcaD, K00529): E. coli hcaD
  3-phenylpropionate/trans-cinnamate dioxygenase subunit alpha (hcaE, hcaA1, K05708): E. coli hcaE
  3-phenylpropionate/trans-cinnamate dioxygenase subunit beta (hcaF, hcaA2, K05709): E. coli hcaF
  3-phenylpropionate/trans-cinnamate dioxygenase ferredoxin component (hcaC, K05710): E. coli hcaC

Comment:
  HcaA1 HcaA2 HcaC HcaD

Cross-references:
  RHEA: 25061
